L-serine biosynthesis I (MetaCyc pathway; reactions matched in BKMS-react)

1. 3-phospho-D-glycerate + NAD+ = 3-phosphooxypyruvate + NADH + H+
   enzyme: phosphoglycerate dehydrogenase (EC 1.1.1.95) [Homo sapiens PHGDH; Mus musculus Phgdh; Saccharomyces cerevisiae S288C SER33, SER3; Escherichia coli K-12 serA; Arabidopsis thaliana PGDH1, PGDH2, PGDH3; Bacillus subtilis subsp. subtilis str. 168 serA]
   note: natural substrates
   ids: KEGG R01513; MetaCyc PGLYCDEHYDROG-RXN; SABIO-RK 1684,8970; BRENDA BR29351,BS188712
2. O-phospho-L-serine + 2-oxoglutarate = 3-phosphooxypyruvate + L-glutamate
   enzyme: phosphoserine transaminase (EC 2.6.1.52) [Homo sapiens PSAT1; Mus musculus Psat1; Saccharomyces cerevisiae S288C SER1; Escherichia coli K-12 serC; Arabidopsis thaliana PSAT1, PSAT2; Bacillus subtilis subsp. subtilis str. 168 serC]
   note: natural substrates
   ids: KEGG R04173; MetaCyc PSERTRANSAM-RXN; SABIO-RK 3893; BRENDA BR47699
3. O-phosphoserine + H2O = serine + phosphate
   enzyme: alkaline phosphatase (EC 3.1.3.1) [Homo sapiens ALPP, ALPI, ALPG, ALPL; Mus musculus Iap, Alpg, Alpl; Saccharomyces cerevisiae S288C PHO8; Escherichia coli K-12 phoA; Bacillus subtilis subsp. subtilis str. 168 phoB, phoA, phoD]; histidinol-phosphatase (EC 3.1.3.15) [Saccharomyces cerevisiae S288C HIS2; Escherichia coli K-12 hisB; Arabidopsis thaliana HISN7; Bacillus subtilis subsp. subtilis str. 168 hisK]; protein-serine/threonine phosphatase (EC 3.1.3.16) [Homo sapiens CDC14A, CDC14B, CDC14C, CDKN3, CTDNEP1, CPPED1, CTDP1, CTDSP1, CTDSP2, CTDSPL, CTDSPL2, DUSP13A; Mus musculus Cdc14a, Cdc14b, Cdkn3, Ctdnep1, Cpped1, Ctdp1, Ctdsp1, Ctdsp2, Ctdspl, Ctdspl2, Dusp13a, Dusp13b; Saccharomyces cerevisiae S288C FCP1, NEM1, PTC6, SIT4, GLC7, PPH21, PPH22, PPG1, CNA1, CMP2, PTC1, PTC2; Escherichia coli K-12 pphA, pphB, pphC; Arabidopsis thaliana AHK4, BSL1, BSL2, BSL3, BSU1, CPL1, CPL2, CPL3, CPL4, CPL5, PHS1, DSPTP1B; Bacillus subtilis subsp. subtilis str. 168 prpC, spoIIE]; acid phosphatase (EC 3.1.3.2) [Homo sapiens ACP7, ACP5, ACP1, ACP2, ACP3; Mus musculus Acp7, Acp5, Acp1, Acp2, Acp3; Saccharomyces cerevisiae S288C PHO3, PHO5, PHO11, PHO12, DIA3, LTP1; Escherichia coli K-12 aphA; Arabidopsis thaliana PAP10, PAP11, PAP12, PAP13, PAP15, PAP17, PAP18, PAP19, PAP20, PAP21, PAP22, PAP23]; phosphoglycerate phosphatase (EC 3.1.3.20); 4-phytase (EC 3.1.3.26); N-acylneuraminate-9-phosphatase (EC 3.1.3.29) [Homo sapiens NANP; Mus musculus Nanp]; phosphoserine phosphatase (EC 3.1.3.3) [Homo sapiens PSPH; Mus musculus Psph; Saccharomyces cerevisiae S288C SER2; Escherichia coli K-12 serB; Arabidopsis thaliana IPSP, PSP; Bacillus subtilis subsp. subtilis str. 168 araL, serB, rsbP, rsbU, rsbX]; protein-tyrosine-phosphatase (EC 3.1.3.48) [Homo sapiens CDC14A, CDC14B, CDC14C, CDKN3, DUSP13A, DUSP13B, DUSP10, DUSP12, DUSP14, DUSP15, DUSP16, DUSP18; Mus musculus Cdc14a, Cdc14b, Cdkn3, Dusp13a, Dusp13b, Dusp10, Dusp12, Dusp14, Dusp15, Dusp18, Dusp19, Dusp1; Saccharomyces cerevisiae S288C CDC14, YER134C, MIH1, MSG5, OCA1, OCA6, LTP1, PPS1, PTP1, PTP2, PTP3, YVH1; Escherichia coli K-12 etp, wzb; Arabidopsis thaliana CDC25, PHS1, DSPTP1B, DSPTP1, EYA, IBR5, MKP1, PTEN1, PTEN2A, PTEN2B, PTP1, RLPH2; Bacillus subtilis subsp. subtilis str. 168 yfkJ, ywqE]; phosphoethanolamine/phosphocholine phosphatase (EC 3.1.3.75) [Homo sapiens PHOSPHO1, ALPL; Mus musculus Phospho1, Alpl]; 3-phytase (EC 3.1.3.8) [Bacillus subtilis subsp. subtilis str. 168 phy]
   note: see R02853 (D-form); natural substrates
   ids: KEGG R00582; MetaCyc RXN0-5114; SABIO-RK 10330,983; BRENDA BS364502
Gene names in square brackets are Swiss-Prot proteins with that EC number.